MetaCyc pathway: geranyl diphosphate biosynthesis

1 reaction in ModelSEED biochemistry, ordered through shared intermediates.

1. rxn01213 | GPPSYN-RXN | Isopentenyldiphosphate + DMAPP => PPi + Geranyldiphosphate | EC 2.5.1.1

Classes: Linalool Biosynthesis; ; Sesterterpenoid Biosynthesis; Geranylgeranyl Diphosphate Biosynthesis; Polyprenyl Biosynthesis; Monoterpenoid Biosynthesis; Ubiquinol Biosynthesis; Ergosterol Biosynthesis; Quinol and Quinone Biosynthesis; Polyketide Biosynthesis; Cell Wall Biosynthesis; Diterpenoid Biosynthesis; Sterol Biosynthesis; Cell Structure Biosynthesis; Hormone Biosynthesis; Generation of Precursor Metabolite and Energy; Antibiotic Biosynthesis; Cofactor, Prosthetic Group, Electron Carrier, and Vitamin Biosynthesis; Terpenoid Biosynthesis; Fatty Acid and Lipid Biosynthesis; Secondary Metabolite Biosynthesis

Contained in: (3S)-linalool biosynthesis; trans, trans-farnesyl diphosphate biosynthesis; linalool biosynthesis I; (3R)-linalool biosynthesis; all-trans-farnesol biosynthesis; ipsdienol biosynthesis; superpathway of linalool biosynthesis; mono-trans, poly-cis decaprenyl phosphate biosynthesis; polyisoprenoid biosynthesis (E. coli); bisabolene biosynthesis (engineered); stellatic acid biosynthesis; viridicatumtoxin biosynthesis